MNXR193570: reaction in the MetaNetX namespace

Reaction: UDP (MNXM1102128) + alpha-D-Glc-(1->4)-alpha-D-GalNAc-(1->3)-alpha-D-GalNAc-diphospho-ditrans,octacis-undecaprenol (MNXM1132650) + H(+) (MNXM1) = UDP-alpha-D-glucose (MNXM1364019) + alpha-D-GalNAc-(1->3)-alpha-D-GalNAc-di-trans,octa-cis-undecaprenyl diphosphate (MNXM1368165)
Mass and charge balanced.
EC numbers: 2.4.1

The same reaction in each source database:
- MetaCyc RXN-21964: UDP-alpha-D-glucose + alpha-D-GalNAc-(1->3)-alpha-D-GalNAc-PP-Und => UDP + alpha-D-Glc-(1->4)-alpha-D-GalNAc-(1->3)-alpha-D-GalNAc-diphospho-ditrans,octacis-undecaprenol + H+
